WDR1 (WD repeat domain 1)
Signalling relations curated in SPIKE. Organism: Homo sapiens.

Interacts with: TNFRSF10D (Y2H) [PMID 17145710, 17353931]; GRB2 (Y2H) [PMID 17145710, 18624398]; SKIC2 (IP) [PMID 15231747, 16189514]